LMX1A
Organism: Homo sapiens
Identifier: Q8TE12
Protein name: LIM homeobox transcription factor 1-alpha

Regulation collected from pathway and interaction resources:
1. BMPR2 (Bone morphogenetic protein receptor type-2) acts on LMX1A [HPRD, PhosphoPoint; PMID 15188402]
2. FOXA2 (Hepatocyte nuclear factor 3-beta) induces transcription of LMX1A [ExTRI, GEREDB, GOA, NTNU.Curated; PMID 19607821, 24431302]
3. LMX1A (LIM homeobox transcription factor 1-alpha) induces transcription of LMX1A [ExTRI, GOA; PMID 19951692, 24018208]
4. FOXA1 (Hepatocyte nuclear factor 3-alpha) induces transcription of LMX1A [ExTRI, GEREDB, NTNU.Curated, PAZAR, DoRothEA confidence D; PMID 19607821]
5. Binding partners, no direction known: ISL1 [HPRD, SPIKE; PMID 9452425]; LMX1A [HINT, Lit-BM-17; PMID 9199284, 9452425]; TCF3 [Lit-BM-17, SPIKE; PMID 9199284]

Intercellular roles and location: intracellular